Cimetidine
Oryctolagus cuniculus, Comparative Toxicogenomics Database, MeSH D002927

Interactions in context:
- Cimetidine inhibits the reaction [ABCG2 protein results in increased export of bisbenzimide ethoxide trihydrochloride] (PMID 26907376)
- Cimetidine binds to and results in decreased activity of HRH2 protein (PMID 12714356)
- Cimetidine inhibits the reaction [[Histamine results in increased abundance of Cyclic AMP] which results in decreased expression of NPPA protein] (PMID 18977371)
- SLC22A2 protein results in increased uptake of Cimetidine (PMID 15251863)
- SLC22A6 protein results in increased uptake of Cimetidine (PMID 15251863)
- estrone sulfate inhibits the reaction [SLC22A8 protein results in increased uptake of Cimetidine] (PMID 15251863)
- SLC22A8 protein results in increased uptake of Cimetidine (PMID 15251863)
